Neu1: innate immunity interactions
Curated in InnateDB. Organism: Mus musculus.

- Complex of 291 interactors (physical association; G3bp1 rna, Mug1 rna, Sepsecs rna, Kif24 rna, Rtn3 rna, Tmem210 rna, Bpifb5 rna, Bcas1 rna, Mamld1 rna, 4933411K16Rik rna, Mfge8 rna, Tead3 rna, Cope rna, P4htm rna, Dnttip1 rna, Rab11fip2 rna, Dnajc10 rna, Src rna, Fbxo28 rna, Fstl4 rna, Mrpl15 rna, Zc3h10 rna, Mob3b rna, Mt4 rna, Bdkrb1 rna, Hmox1 rna, 6030452D12Rik rna, Ubr3 rna, Ikbke rna, Ctnna1 rna, Dcaf7 rna, Kndc1 rna, Camk1g rna, Dcaf5 rna, Hira rna, Ranbp2 rna, Kpnb1 rna, Mink1 rna, BC025446 rna, 1700019G17Rik rna, Ddx17 rna, Taar9 rna, Pgf rna, Mapk8ip2 rna, Rps2 rna, Slc25a4 rna, Chid1 rna, Slc25a1 rna, Pycrl rna, Tmprss3 rna, Gm6460 rna, Draxin rna, Tnxb rna, Fus rna, Rangap1 rna, Stk17b rna, Gtpbp6 rna, Fgfr4 rna, Miox rna, 2310061C15Rik rna, Tnrc6c rna, Nlrc5 rna, Epn1 rna, Dlst rna, Neu1 rna, Asb13 rna, Rere rna, Luc7l2 rna, Srsf1 rna, Ccnc rna, Ebf4 rna, Chd4 rna, Mknk2 rna, Hadh rna, Scarf2 rna, 2310036O22Rik rna, Acsf2 rna, Cxcr4 rna, Ddi2 rna, Mtch2 rna, Zfp692 rna, Ifngr2 rna, March6 rna, Rundc3a rna, Snhg3 rna, Kpna2 rna, Sox15 rna, BC005537 rna, Hdac10 rna, Pcsk7 rna, Npm3 rna, Pfkl rna, Gabarap rna, Serpina10 rna, Ddx51 rna, Sdk2 rna, Csnk1g2 rna, Pi4ka rna, Rnf115 rna, Sumo3 rna, Gnpat rna, Masp2 rna, Tbrg4 rna, Vamp2 rna, Sdf2l1 rna, Alg9 rna, Cth rna, Parvg rna, Tssk5 rna, Sh3rf1 rna, Zranb2 rna, Sec24c rna, Recql5 rna, Psmd6 rna, Parl rna, Rsl24d1 rna, Rnf5 rna, Mdn1 rna, Rab4b rna, Rexo1 rna, Thumpd3 rna, Atp13a2 rna, Pou2af1 rna, Timm23 rna, Chd3 rna, Tmbim6 rna, Ifrd2 rna, Srsf5 rna, Gnas rna, Smg5 rna, Hnrnpab rna, Mal rna, Pex19 rna, Srpr rna, Rnf4 rna, Olfr1163 rna, Traf2 rna, Bap1 rna, Aspa rna, Shisa5 rna, Acaca rna, Ddx50 rna, Olfr684 rna, Rbx1 rna, Coq6 rna, Dtnb rna, Eif4g1 rna, Morc2a rna, Opn5 rna, Anapc2 rna, Lrrc33 rna, Rabggtb rna, Pdia6 rna, Tcf3 rna, Glt8d1 rna, Wdr61 rna, Inhbb rna, Adnp2 rna, Ilf3 rna, Ubp1 rna, Ranbp3 rna, R3hdm1 rna, Mcm7 rna, Xrn2 rna, Hiat1 rna, Mcm4 rna, Pa2g4 rna, P2rx4 rna, Dand5 rna, Slc29a1 rna, Elovl1 rna, Ccna2 rna, Rbm38 rna, Dtymk rna, Appbp2 rna, ORF61 rna, Mef2d rna, Mkrn1 rna, Tkt rna, Ddx49 rna, Dgkz rna, Amy1 rna, Nat10 rna, Ankzf1 rna, Cabin1 rna, Ptp4a2 rna, Lactb2 rna, Pml rna, Imp3 rna, Polr2d rna, Bst2 rna, Emd rna, 2010204K13Rik rna, D4Wsu53e rna, Lrrc71 rna, Rcl1 rna, Arhgap23 rna, Ahcy rna, Bhlhe40 rna, Cyb5r1 rna, Bag3 rna, Ivns1abp rna, Lphn1 rna, Ak2 rna, Spcs3 rna, Tug1 rna, Nedd8 rna, B4galt1 rna, Pitpnm2 rna, 2410001C21Rik rna, Actc1 rna, Rasal1 rna, Rnf123 rna, TDPOZ1 rna, 1300001I01Rik rna, Xrcc6bp1 rna, Rer1 rna, Cyb5b rna, Pcnp rna, Stmn1 rna, Nup62 rna, Gna11 rna, Ncapd2 rna, Dpp7 rna, Vipas39 rna, Arfgap1 rna, Cd72 rna, Mll2 rna, Klhdc2 rna, Mll3 rna, Rmnd1 rna, 2810008D09Rik rna, Wdr77 rna, Slc35c2 rna, Tlk2 rna, Pdcd6 rna, Irf3 rna, Rgl2 rna, Rrnad1 rna, Clk1 rna, BC005624 rna, Zcchc17 rna, Fermt3 rna, Dync1li1 rna, Ing4 rna, Ace rna, Mettl22 rna, Tef rna, Dnaja3 rna, Pafah1b3 rna, Pdcd11 rna, Atp2a1 rna, Sall1 rna, Ctsa rna, Atg4d rna, Rbm6 rna, Slc25a12 rna, Psmb7 rna, Dctn2 rna, Ino80 rna, Chtop rna, Fbxl3 rna, Bmi1 rna, Csnk1d rna, Arl1 rna, Clcn4-2 rna, Tuba3a rna, Oxct1 rna, Trim25 rna, Tbc1d23 rna, Pnp rna, Mbtd1 rna, Trim11 rna, Akt3 rna, Kif1c rna, Prpsap1 rna, Smap2 rna, Larp1 rna, Olfr456 rna, Supt4h1 rna, Spata2 rna, Uhrf1bp1l rna, Sae1 rna). rna immunoprecipitation, B cell, spleen, PMID 23553835
- Neu1 interacts with Mmp9 (physical association). anti bait coimmunoprecipitation, macrophage, bone marrow, PMID 21873432